nitroarene dioxygenase
Rhea reaction RHEA:57800

Enzyme classification: EC 1.14.12.23, nitroarene dioxygenase
Equation: 2,3-dinitrotoluene + NADH + O2 = 4-methyl-3-nitrocatechol + nitrite + NAD(+) + H(+)
Participants:
- 2,3-dinitrotoluene: CHEBI:142287; formula C7H6N2O4, charge 0; SMILES Cc1cccc([N+](=O)[O-])c1[N+](=O)[O-]
- NADH [NADH(2−)]: CHEBI:57945; formula C21H27N7O14P2, charge -2; SMILES NC(=O)C1=CN([C@@H]2O[C@H](COP(=O)([O-])OP(=O)([O-])OC[C@H]3O[C@@H](n4cnc5c(N)ncnc54)[C@H](O)[C@@H]3O)[C@@H](O)[C@H]2O)C=CC1
- O2 [dioxygen]: CHEBI:15379; formula O2, charge 0; SMILES O=O
- 4-methyl-3-nitrocatechol [4-methyl-3-nitrocatechol(1−)]: CHEBI:142288; formula C7H6NO4, charge -1; SMILES Cc1ccc(O)c([O-])c1[N+](=O)[O-]
- nitrite: CHEBI:16301; formula NO2, charge -1; SMILES O=N[O-]
- NAD(+) [NAD(1−)]: CHEBI:57540; formula C21H26N7O14P2, charge -1; SMILES NC(=O)c1ccc[n+]([C@@H]2O[C@H](COP(=O)([O-])OP(=O)([O-])OC[C@H]3O[C@@H](n4cnc5c(N)ncnc54)[C@H](O)[C@@H]3O)[C@@H](O)[C@H]2O)c1
- H(+) [hydron]: CHEBI:15378; formula H, charge 1; SMILES [H+]
Reaction SMILES (left to right): CC1=C([N+](=O)[O-])C([N+](=O)[O-])=CC=C1.NC(=O)C1=CN([C@@H]2O[C@H](COP(=O)([O-])OP(=O)([O-])OC[C@H]3O[C@@H](N4C=NC5=C4N=CN=C5N)[C@H](O)[C@@H]3O)[C@@H](O)[C@H]2O)C=CC1.O=O>>CC1=C([N+](=O)[O-])C([O-])=C(O)C=C1.O=N[O-].NC(=O)C1=CC=C[N+]([C@@H]2O[C@H](COP(=O)([O-])OP(=O)([O-])OC[C@H]3O[C@@H](N4C=NC5=C4N=CN=C5N)[C@H](O)[C@@H]3O)[C@@H](O)[C@H]2O)=C1.[H+]
Status: approved, chemically balanced.
Cross-references: MetaCyc RXN-16796

Literature: PMID:11823201
